Organism: Homo sapiens

Regulation collected from pathway and interaction resources:
AR (Androgen receptor) regulates transcription of [this gene product] [HTRIdb; PMID 20610535]
Binding partners, no direction known: ZBED1 [HuRI, IntAct; PMID 25416956, 32296183]

Intercellular roles and location: intracellular

Target: LRRC20
Identifier: Q8TCA0
Protein name: Leucine-rich repeat-containing protein 20